Reaction: O2 + 1-Methyl-D-tryptophan <-> N-Formyl-methyl-D-kynurenine (SABIO-RK)

Homo sapiens: indoleamine 2,3-dioxygenase (EC 1.13.11.52), IDO1 (P14902). Source: Human indoleamine 2,3-dioxygenase-2 has substrate specificity and inhibition characteristics distinct from those of indoleamine 2,3-dioxygenase-1 (PMID 24875753).
  1-Methyl-D-tryptophan + O2 => N-Formyl-methyl-D-kynurenine; tissue liver; cofactor Heme; rate law Michaelis-Menten; recombinant; pH 6.5, 25 °C; concentration(unknown compound) 4e-07 to 3.4e-06 M, Km(1-Methyl-D-tryptophan) 0.00066 ± 4.3e-05 M, kcat 0.095 ± 0.007 s^-1
Homo sapiens: indoleamine 2,3-dioxygenase (EC 1.13.11.52), IDO2 (Q6ZQW0). Source: Human indoleamine 2,3-dioxygenase-2 has substrate specificity and inhibition characteristics distinct from those of indoleamine 2,3-dioxygenase-1 (PMID 24875753).
  1-Methyl-D-tryptophan + O2 => N-Formyl-methyl-D-kynurenine; tissue liver; cofactor Heme; rate law Michaelis-Menten; recombinant; pH 7.5, 25 °C; concentration(unknown compound) 4e-07 to 2e-06 M, kcat 0.0052 ± 0.0004 s^-1, Km(1-Methyl-D-tryptophan) 0.000747 ± 0.000168 M, kcat/Km(1-Methyl-D-tryptophan) 7 M^-1 s^-1, concentration(1-Methyl-D-tryptophan) 0.0004 to 0.01 M